Pathway figure: Cancer cachexia on skeletal muscle energetic metabolism
Paper: Phenotypic features of cancer cachexia‐related loss of skeletal muscle mass and function: lessons from human and animal studies. Agnès Martin, et al. J Cachexia Sarcopenia Muscle. 2021 Apr;12(2):252-273. PMC8061402, Figure 1

Caption: Effects of cancer cachexia on skeletal muscle energetic metabolism. This schematic representation is only based on animal studies. Reduced glycogen and glucose contents in skeletal muscle contribute to alter glycolysis flux. A decrease in mitochondrial content and mitochondrial oxidative phosphorylation, together with a decreased in ATP synthesis from phosphocreatine system, leads to a reduced ATP content in skeletal muscle. Skeletal muscle proteins are degraded and subsequently processed into amino acids. Individual amino acids can be either exported outside the muscle fibre or transported into the mitochondria (anaplerotic flux). Fatty acid metabolism is not represented because there is currently no study available. Black arrows indicate variations in metabolite concentration. Dashed arrow indicates experimentally demonstrated reduction in the corresponding metabolic pathway. Cr, creatine; G, glucose; G‐1‐P, glucose‐1‐phosphate; G‐6‐P, glucose‐6‐phosphate; OXPHOS, oxidative phosphorylation; PCr, phosphocreatine; TCA, tricarboxylic acid cycle.
